# ADM
Organism: Homo sapiens
Protein name: Pro-adrenomedullin

Receptors in cell-cell communication lists:
1. CALCR (Calcitonin receptor): listed by Baccin 2019 (via LIANA), CellChatDB (via LIANA), CellChatDB v2, CellPhoneDB (via LIANA), CellTalkDB, Cellinker (via LIANA), ConnectomeDB2025, EMBRACE (via LIANA), Guide to Pharmacology (via LIANA), LIANA consensus, LRdb, NicheNet v1, NicheNet v2, OmniPath ligrecextra, Pavlicev 2017, Ramilowski 2015, connectomeDB2020, iTALK; CALCR signalling; secreted signaling; KEGG: hsa04080; secreted ligand; literature supported; stimulation; PMID 10781016, 15692146, 12565884
2. CALCRL (Calcitonin gene-related peptide type 1 receptor): listed by CellChatDB (via LIANA), CellChatDB v2, CellTalkDB, Cellinker (via LIANA), ConnectomeDB2025, EMBRACE (via LIANA), Guide to Pharmacology (via LIANA), LIANA consensus, LRdb, NicheNet v1, NicheNet v2, OmniPath ligrecextra, Pavlicev 2017, Qiao 2014, Ramilowski 2015, Raredon 2019, connectomeDB2020, iTALK; CALCR signalling; secreted signaling; KEGG: hsa04080; secreted ligand; literature supported; stimulation; Vasoactive; PMID 9620797, 7592696, 11693189, 32296767, 10347248
3. RAMP2 (Receptor activity-modifying protein 2): listed by CellTalkDB, Cellinker (via LIANA), ConnectomeDB2025, EMBRACE (via LIANA), Guide to Pharmacology (via LIANA), HPMR (via LIANA), LIANA consensus, LRdb, NicheNet v1, NicheNet v2, OmniPath ligrecextra, Qiao 2014, Ramilowski 2015, Raredon 2019, connectomeDB2020, iTALK; secreted ligand; literature supported; stimulation; Vasoactive; PMID 9620797, 10342881, 12565884, 15692146, 30139742, 11693189, 32296767
4. MRGPRX2 (Mas-related G protein-coupled receptor member X2): listed by Baccin 2019 (via LIANA), CellPhoneDB (via LIANA), Cellinker (via LIANA), ConnectomeDB2025, Guide to Pharmacology (via LIANA), ICELLNET v2, LIANA consensus, LRdb, NicheNet v1, NicheNet v2, OmniPath ligrecextra, Ramilowski 2015, connectomeDB2020, iTALK; secreted ligand; literature supported; stimulation; PMID 16111673, 15823563, 34789875
5. RAMP3 (Receptor activity-modifying protein 3): listed by CellPhoneDB v5, CellTalkDB, Cellinker (via LIANA), ConnectomeDB2025, Guide to Pharmacology (via LIANA), LIANA consensus, LRdb, NicheNet v1, NicheNet v2, OmniPath ligrecextra, Qiao 2014, connectomeDB2020; Signaling by Adrenomedullin; ligand-receptor; secreted ligand; predicted; stimulation; PMID 14712479, 30139742, 12565884, 15692146, 27013657, 11693189, 32296767, 27391260, 10347248
6. GPR182: listed by CellTalkDB, Cellinker (via LIANA), EMBRACE (via LIANA), HPMR (via LIANA), LIANA consensus, LRdb, NicheNet v1, NicheNet v2, OmniPath ligrecextra, Ramilowski 2015, iTALK; literature supported; stimulation; PMID 7592696
7. RAMP1 (Receptor activity-modifying protein 1): listed by CellTalkDB, Cellinker (via LIANA), ConnectomeDB2025, Guide to Pharmacology (via LIANA), LIANA consensus, NicheNet v1, NicheNet v2; predicted; PMID 15361343, 30139742
8. ADCYAP1R1 (Pituitary adenylate cyclase-activating polypeptide type I receptor): listed by CellTalkDB, LIANA consensus, LRdb, NicheNet v1, OmniPath ligrecextra; predicted; PMID 32196115
9. ADRB2 (Beta-2 adrenergic receptor): listed by CellTalkDB, LIANA consensus, LRdb, NicheNet v1, OmniPath ligrecextra; predicted; PMID 32196115
10. ADRB3 (Beta-3 adrenergic receptor): listed by CellTalkDB, LIANA consensus, LRdb, NicheNet v1, OmniPath ligrecextra; predicted; PMID 32196115
11. GPR20 (G protein-coupled receptor 20): listed by CellTalkDB, LIANA consensus, LRdb, NicheNet v1, OmniPath ligrecextra; predicted; PMID 32196115
12. GPR84 (G protein-coupled receptor 84): listed by CellTalkDB, LIANA consensus, LRdb, NicheNet v1, OmniPath ligrecextra; predicted; PMID 32196115
13. PTH1R (Parathyroid hormone/parathyroid hormone-related peptide receptor): listed by CellTalkDB, LIANA consensus, LRdb, NicheNet v1, OmniPath ligrecextra; predicted; PMID 32196115
14. TSHR (Thyrotropin receptor): listed by CellTalkDB, LIANA consensus, LRdb, NicheNet v1, OmniPath ligrecextra; predicted; PMID 32196115
15. VIPR1 (Vasoactive intestinal polypeptide receptor 1): listed by CellTalkDB, LIANA consensus, LRdb, NicheNet v1, OmniPath ligrecextra; predicted; PMID 32196115
16. ACKR3 (Atypical chemokine receptor 3): listed by Cellinker (via LIANA), LIANA consensus
17. CALCR+RAMP2: listed by CellChatDB v2, ICELLNET v2; ADM signalling; secreted signaling; PMID 33462236, 15692146, 12565884
18. DCLK3 (Serine/threonine-protein kinase DCLK3): listed by Cellinker (via LIANA), LIANA consensus
19. ADORA2A (Adenosine receptor A2a): listed by NicheNet v1; predicted
20. ADORA2B (Adenosine receptor A2b): listed by NicheNet v1; predicted
21. ADRB1 (Beta-1 adrenergic receptor): listed by NicheNet v1; predicted
22. AVPR2 (Vasopressin V2 receptor): listed by NicheNet v1; predicted
23. CALCR+RAMP1: listed by CellChatDB v2; ADM signalling; secreted signaling; PMID 33462236
24. CALCR+RAMP3: listed by CellChatDB v2; ADM signalling; secreted signaling; PMID 33462236
25. CALCRL+GPER1+RAMP3: listed by OmniPath ligrecextra
26. CALCRL+RAMP2: listed by Baccin 2019 (via LIANA)
27. CALCRL+RAMP3: listed by ICELLNET v2; PMID 9620797
28. CRHR1 (Corticotropin-releasing hormone receptor 1): listed by NicheNet v1; predicted
29. CRHR2 (Corticotropin-releasing hormone receptor 2): listed by NicheNet v1; predicted
30. DRD1 (Dopamine receptor D1): listed by NicheNet v1; predicted
31. DRD5 (Dopamine receptor D5): listed by NicheNet v1; predicted
32. FSHR (Follicle-stimulating hormone receptor): listed by NicheNet v1; predicted
33. GCGR (Glucagon receptor): listed by NicheNet v1; predicted
34. GHRHR (Growth hormone-releasing hormone receptor): listed by NicheNet v1; predicted
35. GIPR (Gastric inhibitory polypeptide receptor): listed by NicheNet v1; predicted
36. GLP1R (Glucagon-like peptide 1 receptor): listed by NicheNet v1; predicted
37. GLP2R (Glucagon-like peptide 2 receptor): listed by NicheNet v1; predicted
38. GPBAR1 (G protein-coupled bile acid receptor 1): listed by NicheNet v1; predicted
39. GPR15 (G protein-coupled receptor 15): listed by NicheNet v1; predicted
40. GPR150 (Probable G protein-coupled receptor 150): listed by NicheNet v1; predicted
41. GPR176 (G protein-coupled receptor 176): listed by NicheNet v1; predicted
42. GPR25 (C-X-C chemokine receptor GPR25): listed by NicheNet v1; predicted
43. GPR27 (Probable G protein-coupled receptor 27): listed by NicheNet v1; predicted
44. GPR45 (Probable G protein-coupled receptor 45): listed by NicheNet v1; predicted
45. GPR83 (G protein-coupled receptor 83): listed by NicheNet v1; predicted
46. HRH2 (Histamine H2 receptor): listed by NicheNet v1; predicted
47. HTR4 (5-hydroxytryptamine receptor 4): listed by NicheNet v1; predicted
48. HTR6 (5-hydroxytryptamine receptor 6): listed by NicheNet v1; predicted
49. HTR7 (5-hydroxytryptamine receptor 7): listed by NicheNet v1; predicted
50. LHCGR (Lutropin-choriogonadotropic hormone receptor): listed by NicheNet v1; predicted
51. MC1R (Melanocyte-stimulating hormone receptor): listed by NicheNet v1; predicted
52. MC2R (Adrenocorticotropic hormone receptor): listed by NicheNet v1; predicted
53. MC3R (Melanocortin receptor 3): listed by NicheNet v1; predicted
54. MC4R (Melanocortin receptor 4): listed by NicheNet v1; predicted
55. MC5R (Melanocortin receptor 5): listed by NicheNet v1; predicted
56. MRGPRX3 (Mas-related G protein-coupled receptor member X3): listed by NicheNet v2
57. MRGPRX4 (Mas-related G protein-coupled receptor member X4): listed by NicheNet v2
58. NPSR1 (Neuropeptide S receptor): listed by NicheNet v1; predicted
59. PTGDR (Prostaglandin D2 receptor): listed by NicheNet v1; predicted
60. PTGER2 (Prostaglandin E2 receptor EP2 subtype): listed by NicheNet v1; predicted
61. PTGER4 (Prostaglandin E2 receptor EP4 subtype): listed by NicheNet v1; predicted
62. PTGIR (Prostacyclin receptor): listed by NicheNet v1; predicted
63. PTH2R (Parathyroid hormone 2 receptor): listed by NicheNet v1; predicted
64. RAMP3+CALCRL+GPER1: listed by CellPhoneDB v5; Signaling by Adrenomedullin; ligand-receptor
65. RXFP1 (Relaxin receptor 1): listed by NicheNet v1; predicted
66. RXFP2 (Relaxin receptor 2): listed by NicheNet v1; predicted
67. SCTR (Secretin receptor): listed by NicheNet v1; predicted
68. TAAR1 (Trace amine-associated receptor 1): listed by NicheNet v1; predicted
69. VIPR2 (Vasoactive intestinal polypeptide receptor 2): listed by NicheNet v1; predicted